# YdcR - Enterobacteriales

Organism: Enterobacteriales
Source: RegPrecise 3
Regulator type: Transcription factor
Genomes: Salmonella typhimurium LT2 (1 genes); Erwinia carotovora subsp. atroseptica SCRI1043 (1 genes); Photorhabdus luminescens subsp. laumondii TTO1 (2 genes); Klebsiella pneumoniae subsp. pneumoniae MGH 78578 (3 genes); Citrobacter koseri ATCC BAA-895 (1 genes); Serratia proteamaculans 568 (3 genes); Enterobacter sp. 638 (3 genes); Escherichia coli str. K-12 substr. MG1655 (1 genes); Proteus mirabilis HI4320 (2 genes); Erwinia amylovora ATCC 49946 (1 genes)
Most common sites: AACTGTTATGCTAAT-(9)-ATCTGTTACTTTTTT, AACTGTTATAGCCAA-(9)-AACTGTATCTGTTAT, AACTGTTATAGTCAA-(9)-AACTGTCACTATTAT, AACTGTTATGATAAA-(9)-GACTGCCTCTGCCCC, AACTGTTATGCTTTT-(9)-ATCTGTTACTTTCTC, AACTGTTATGATAAA-(9)-ATCTGTTACTTTTTT

Regulated gene orthologs, most conserved first:
- PF10777 (Extracytoplasmic function sigma factor YlaC): 8 of 10 genomes (STM0471, ECA3006, KPN_00439, CKO_02694, Spro_1865, Ent638_0938, b0458, EAM_2946)
- PF01654 (Cytochrome d ubiquinol oxidase subunit I (EC 1.10.3.-)): 5 of 10 genomes (plu2043, KPN_01930, Spro_2859, Ent638_2131, PMI1434)
- PF02322 (Cytochrome d ubiquinol oxidase subunit II (EC 1.10.3.-)): 5 of 10 genomes (plu2042, KPN_01931, Spro_2860, Ent638_2132, PMI1435)

Regulator family: GntR/MocR
